BioModels BIOMD0000000835, file MODEL1403250000_urn.xml: Rao2014 - Fatty acid beta-oxidation (reduced model) (part 3 of 3)

Publication: PMID 23966849

This represents the reduced version of the "time course model" of Van Eunen et al (2013): Biochemical competition makes fatty-acid beta-oxidation vulnerable to substrate overload. The SBML was created from that of the original model and produces identical results when a time-course of 25 mins is run in COPASI
Publication: A model reduction method for biochemical reaction networks. | Rao S, van der Schaft A, van Eunen K, Bakker BM, Jayawardhana B. | BMC Syst Biol 2014; 8: 52 , 1/ 2014 , Volume 8 , pages: 52 , PubMed ID: 24885656 | 1Systems Biology Center for Energy Metabolism and Ageing, University of Groningen, ERIBA, Antonius Deusinglaan 1 9713 AV Groningen, Netherlands 2Johann Bernoulli Institute for Mathematics and Computer Science, University of Groningen, P.O. Box 407, 9700 AK Groningen, Netherlands 3Department of Pediatrics, Center for Liver, Digestive and Metabolic Diseases, University Medical Center Groningen, University of Groningen, Hanzeplein 1, 9713 GZ, Groningen, Netherlands 4Institute of Technology and Management, Nijenborgh 4, University of Groningen, 9747 AG Groningen, Netherlands | BACKGROUND: In this paper we propose a model reduction method for biochemical reaction networks governed by a variety of reversible and irreversible enzyme kinetic rate laws, including reversible Michaelis-Menten and Hill kinetics. The method proceeds by a stepwise reduction in the number of complexes, defined as the left and right-hand sides of the reactions in the network. It is based on the Kron reduction of the weighted Laplacian matrix, which describes the graph structure of the complexes and reactions in the network. It does not rely on prior knowledge of the dynamic behaviour of the network and hence can be automated, as we demonstrate. The reduced network has fewer complexes, reactions, variables and parameters as compared to the original network, and yet the behaviour of a preselected set of significant metabolites in the reduced network resembles that of the original network. Moreover the reduced network largely retains the structure and kinetics of the original model. RESULTS: We apply our method to a yeast glycolysis model and a rat liver fatty acid beta-oxidation model. When the number of state variables in the yeast model is reduced from 12 to 7, the difference between metabolite concentrations in the reduced and the full model, averaged over time and species, is only 8%. Likewise, when the number of state variables in the rat-liver beta-oxidation model is reduced from 42 to 29, the difference between the reduced model and the full model is 7.5%. CONCLUSIONS: The method has improved our understanding of the dynamics of the two networks. We found that, contrary to the general disposition, the first few metabolites which were deleted from the network during our stepwise reduction approach, are not those with the shortest convergence times. It shows that our reduction approach performs differently from other approaches that are based on time-scale separation. The method can be used to facilitate fitting of the parameters or to embed a detailed model of interest in a more coarse-grained yet realistic environment.

- function_4_vvlcadC16_1(C12AcylCoAMAT, C12EnoylCoAMAT, C14AcylCoAMAT, C14EnoylCoAMAT, C16AcylCoAMAT, C16EnoylCoAMAT, FADHMAT, FADtMAT, Keqvlcad, KmvlcadC12AcylCoAMAT, KmvlcadC12EnoylCoAMAT, KmvlcadC14AcylCoAMAT, KmvlcadC14EnoylCoAMAT, KmvlcadC16AcylCoAMAT, KmvlcadC16EnoylCoAMAT, KmvlcadFAD, KmvlcadFADH, VMAT, Vvlcad, sfvlcadC16) = VLCAD(sfvlcadC16, Vvlcad, KmvlcadC16AcylCoAMAT, KmvlcadC14AcylCoAMAT, KmvlcadC12AcylCoAMAT, KmvlcadFAD, KmvlcadC16EnoylCoAMAT, KmvlcadC14EnoylCoAMAT, KmvlcadC12EnoylCoAMAT, KmvlcadFADH, Keqvlcad, C16AcylCoAMAT, C14AcylCoAMAT, C12AcylCoAMAT, FADtMAT, C16EnoylCoAMAT, C14EnoylCoAMAT, C12EnoylCoAMAT, FADHMAT) / VMAT
- function_4_vvlcadC14_1(C12AcylCoAMAT, C12EnoylCoAMAT, C14AcylCoAMAT, C14EnoylCoAMAT, C16AcylCoAMAT, C16EnoylCoAMAT, FADHMAT, FADtMAT, Keqvlcad, KmvlcadC12AcylCoAMAT, KmvlcadC12EnoylCoAMAT, KmvlcadC14AcylCoAMAT, KmvlcadC14EnoylCoAMAT, KmvlcadC16AcylCoAMAT, KmvlcadC16EnoylCoAMAT, KmvlcadFAD, KmvlcadFADH, VMAT, Vvlcad, sfvlcadC14) = VLCAD(sfvlcadC14, Vvlcad, KmvlcadC14AcylCoAMAT, KmvlcadC16AcylCoAMAT, KmvlcadC12AcylCoAMAT, KmvlcadFAD, KmvlcadC14EnoylCoAMAT, KmvlcadC16EnoylCoAMAT, KmvlcadC12EnoylCoAMAT, KmvlcadFADH, Keqvlcad, C14AcylCoAMAT, C16AcylCoAMAT, C12AcylCoAMAT, FADtMAT, C14EnoylCoAMAT, C16EnoylCoAMAT, C12EnoylCoAMAT, FADHMAT) / VMAT
- function_4_vvlcadC12_1(C12AcylCoAMAT, C12EnoylCoAMAT, C14AcylCoAMAT, C14EnoylCoAMAT, C16AcylCoAMAT, C16EnoylCoAMAT, FADHMAT, FADtMAT, Keqvlcad, KmvlcadC12AcylCoAMAT, KmvlcadC12EnoylCoAMAT, KmvlcadC14AcylCoAMAT, KmvlcadC14EnoylCoAMAT, KmvlcadC16AcylCoAMAT, KmvlcadC16EnoylCoAMAT, KmvlcadFAD, KmvlcadFADH, VMAT, Vvlcad, sfvlcadC12) = VLCAD(sfvlcadC12, Vvlcad, KmvlcadC12AcylCoAMAT, KmvlcadC16AcylCoAMAT, KmvlcadC14AcylCoAMAT, KmvlcadFAD, KmvlcadC12EnoylCoAMAT, KmvlcadC16EnoylCoAMAT, KmvlcadC14EnoylCoAMAT, KmvlcadFADH, Keqvlcad, C12AcylCoAMAT, C16AcylCoAMAT, C14AcylCoAMAT, FADtMAT, C12EnoylCoAMAT, C16EnoylCoAMAT, C14EnoylCoAMAT, FADHMAT) / VMAT
- function_4_vlcadC16_1(C10AcylCoAMAT, C10EnoylCoAMAT, C12AcylCoAMAT, C12EnoylCoAMAT, C14AcylCoAMAT, C14EnoylCoAMAT, C16AcylCoAMAT, C16EnoylCoAMAT, C8AcylCoAMAT, C8EnoylCoAMAT, FADHMAT, FADtMAT, Keqlcad, KmlcadC10AcylCoAMAT, KmlcadC10EnoylCoAMAT, KmlcadC12AcylCoAMAT, KmlcadC12EnoylCoAMAT, KmlcadC14AcylCoAMAT, KmlcadC14EnoylCoAMAT, KmlcadC16AcylCoAMAT, KmlcadC16EnoylCoAMAT, KmlcadC8AcylCoAMAT, KmlcadC8EnoylCoAMAT, KmlcadFAD, KmlcadFADH, VMAT, Vlcad, sflcadC16) = LCAD(sflcadC16, Vlcad, KmlcadC16AcylCoAMAT, KmlcadC14AcylCoAMAT, KmlcadC12AcylCoAMAT, KmlcadC10AcylCoAMAT, KmlcadC8AcylCoAMAT, KmlcadFAD, KmlcadC16EnoylCoAMAT, KmlcadC14EnoylCoAMAT, KmlcadC12EnoylCoAMAT, KmlcadC10EnoylCoAMAT, KmlcadC8EnoylCoAMAT, KmlcadFADH, Keqlcad, C16AcylCoAMAT, C14AcylCoAMAT, C12AcylCoAMAT, C10AcylCoAMAT, C8AcylCoAMAT, FADtMAT, C16EnoylCoAMAT, C14EnoylCoAMAT, C12EnoylCoAMAT, C10EnoylCoAMAT, C8EnoylCoAMAT, FADHMAT) / VMAT
- function_4_vlcadC14_1(C10AcylCoAMAT, C10EnoylCoAMAT, C12AcylCoAMAT, C12EnoylCoAMAT, C14AcylCoAMAT, C14EnoylCoAMAT, C16AcylCoAMAT, C16EnoylCoAMAT, C8AcylCoAMAT, C8EnoylCoAMAT, FADHMAT, FADtMAT, Keqlcad, KmlcadC10AcylCoAMAT, KmlcadC10EnoylCoAMAT, KmlcadC12AcylCoAMAT, KmlcadC12EnoylCoAMAT, KmlcadC14AcylCoAMAT, KmlcadC14EnoylCoAMAT, KmlcadC16AcylCoAMAT, KmlcadC16EnoylCoAMAT, KmlcadC8AcylCoAMAT, KmlcadC8EnoylCoAMAT, KmlcadFAD, KmlcadFADH, VMAT, Vlcad, sflcadC14) = LCAD(sflcadC14, Vlcad, KmlcadC14AcylCoAMAT, KmlcadC16AcylCoAMAT, KmlcadC12AcylCoAMAT, KmlcadC10AcylCoAMAT, KmlcadC8AcylCoAMAT, KmlcadFAD, KmlcadC14EnoylCoAMAT, KmlcadC16EnoylCoAMAT, KmlcadC12EnoylCoAMAT, KmlcadC10EnoylCoAMAT, KmlcadC8EnoylCoAMAT, KmlcadFADH, Keqlcad, C14AcylCoAMAT, C16AcylCoAMAT, C12AcylCoAMAT, C10AcylCoAMAT, C8AcylCoAMAT, FADtMAT, C14EnoylCoAMAT, C16EnoylCoAMAT, C12EnoylCoAMAT, C10EnoylCoAMAT, C8EnoylCoAMAT, FADHMAT) / VMAT
- function_4_vlcadC12_1(C10AcylCoAMAT, C10EnoylCoAMAT, C12AcylCoAMAT, C14AcylCoAMAT, C14EnoylCoAMAT, C16AcylCoAMAT, C16EnoylCoAMAT, C8AcylCoAMAT, C8EnoylCoAMAT, FADHMAT, FADtMAT, Keqlcad, KmlcadC10AcylCoAMAT, KmlcadC10EnoylCoAMAT, KmlcadC12AcylCoAMAT, KmlcadC12EnoylCoAMAT, KmlcadC14AcylCoAMAT, KmlcadC14EnoylCoAMAT, KmlcadC16AcylCoAMAT, KmlcadC16EnoylCoAMAT, KmlcadC8AcylCoAMAT, KmlcadC8EnoylCoAMAT, KmlcadFAD, KmlcadFADH, VMAT, Vlcad, sflcadC12) = LCAD(sflcadC12, Vlcad, KmlcadC12AcylCoAMAT, KmlcadC16AcylCoAMAT, KmlcadC14AcylCoAMAT, KmlcadC10AcylCoAMAT, KmlcadC8AcylCoAMAT, KmlcadFAD, KmlcadC12EnoylCoAMAT, KmlcadC16EnoylCoAMAT, KmlcadC14EnoylCoAMAT, KmlcadC10EnoylCoAMAT, KmlcadC8EnoylCoAMAT, KmlcadFADH, Keqlcad, C12AcylCoAMAT, C16AcylCoAMAT, C14AcylCoAMAT, C10AcylCoAMAT, C8AcylCoAMAT, FADtMAT, C14EnoylCoAMAT, C16EnoylCoAMAT, C14EnoylCoAMAT, C10EnoylCoAMAT, C8EnoylCoAMAT, FADHMAT) / VMAT
- function_4_vlcadC10_1(C10AcylCoAMAT, C10EnoylCoAMAT, C12AcylCoAMAT, C12EnoylCoAMAT, C14AcylCoAMAT, C14EnoylCoAMAT, C16AcylCoAMAT, C16EnoylCoAMAT, C8AcylCoAMAT, C8EnoylCoAMAT, FADHMAT, FADtMAT, Keqlcad, KmlcadC10AcylCoAMAT, KmlcadC10EnoylCoAMAT, KmlcadC12AcylCoAMAT, KmlcadC12EnoylCoAMAT, KmlcadC14AcylCoAMAT, KmlcadC14EnoylCoAMAT, KmlcadC16AcylCoAMAT, KmlcadC16EnoylCoAMAT, KmlcadC8AcylCoAMAT, KmlcadC8EnoylCoAMAT, KmlcadFAD, KmlcadFADH, VMAT, Vlcad, sflcadC10) = LCAD(sflcadC10, Vlcad, KmlcadC10AcylCoAMAT, KmlcadC16AcylCoAMAT, KmlcadC14AcylCoAMAT, KmlcadC12AcylCoAMAT, KmlcadC8AcylCoAMAT, KmlcadFAD, KmlcadC10EnoylCoAMAT, KmlcadC16EnoylCoAMAT, KmlcadC14EnoylCoAMAT, KmlcadC12EnoylCoAMAT, KmlcadC8EnoylCoAMAT, KmlcadFADH, Keqlcad, C10AcylCoAMAT, C16AcylCoAMAT, C14AcylCoAMAT, C12AcylCoAMAT, C8AcylCoAMAT, FADtMAT, C10EnoylCoAMAT, C16EnoylCoAMAT, C14EnoylCoAMAT, C12EnoylCoAMAT, C8EnoylCoAMAT, FADHMAT) / VMAT
- function_4_vmcadC12_1(C10AcylCoAMAT, C10EnoylCoAMAT, C12AcylCoAMAT, C12EnoylCoAMAT, C4AcylCoAMAT, C4EnoylCoAMAT, C6AcylCoAMAT, C6EnoylCoAMAT, C8AcylCoAMAT, C8EnoylCoAMAT, FADHMAT, FADtMAT, Keqmcad, KmmcadC10AcylCoAMAT, KmmcadC10EnoylCoAMAT, KmmcadC12AcylCoAMAT, KmmcadC12EnoylCoAMAT, KmmcadC4AcylCoAMAT, KmmcadC4EnoylCoAMAT, KmmcadC6AcylCoAMAT, KmmcadC6EnoylCoAMAT, KmmcadC8AcylCoAMAT, KmmcadC8EnoylCoAMAT, KmmcadFAD, KmmcadFADH, VMAT, Vmcad, sfmcadC12) = MCAD(sfmcadC12, Vmcad, KmmcadC12AcylCoAMAT, KmmcadC10AcylCoAMAT, KmmcadC8AcylCoAMAT, KmmcadC6AcylCoAMAT, KmmcadC4AcylCoAMAT, KmmcadFAD, KmmcadC12EnoylCoAMAT, KmmcadC10EnoylCoAMAT, KmmcadC8EnoylCoAMAT, KmmcadC6EnoylCoAMAT, KmmcadC4EnoylCoAMAT, KmmcadFADH, Keqmcad, C12AcylCoAMAT, C10AcylCoAMAT, C8AcylCoAMAT, C6AcylCoAMAT, C4AcylCoAMAT, FADtMAT, C12EnoylCoAMAT, C10EnoylCoAMAT, C8EnoylCoAMAT, C6EnoylCoAMAT, C4EnoylCoAMAT, FADHMAT) / VMAT
- function_4_vmcadC10_1(C10AcylCoAMAT, C10EnoylCoAMAT, C12AcylCoAMAT, C12EnoylCoAMAT, C4AcylCoAMAT, C4EnoylCoAMAT, C6AcylCoAMAT, C6EnoylCoAMAT, C8AcylCoAMAT, C8EnoylCoAMAT, FADHMAT, FADtMAT, Keqmcad, KmmcadC10AcylCoAMAT, KmmcadC10EnoylCoAMAT, KmmcadC12AcylCoAMAT, KmmcadC12EnoylCoAMAT, KmmcadC4AcylCoAMAT, KmmcadC4EnoylCoAMAT, KmmcadC6AcylCoAMAT, KmmcadC6EnoylCoAMAT, KmmcadC8AcylCoAMAT, KmmcadC8EnoylCoAMAT, KmmcadFAD, KmmcadFADH, VMAT, Vmcad, sfmcadC10) = MCAD(sfmcadC10, Vmcad, KmmcadC10AcylCoAMAT, KmmcadC12AcylCoAMAT, KmmcadC8AcylCoAMAT, KmmcadC6AcylCoAMAT, KmmcadC4AcylCoAMAT, KmmcadFAD, KmmcadC10EnoylCoAMAT, KmmcadC12EnoylCoAMAT, KmmcadC8EnoylCoAMAT, KmmcadC6EnoylCoAMAT, KmmcadC4EnoylCoAMAT, KmmcadFADH, Keqmcad, C10AcylCoAMAT, C12AcylCoAMAT, C8AcylCoAMAT, C6AcylCoAMAT, C4AcylCoAMAT, FADtMAT, C10EnoylCoAMAT, C12EnoylCoAMAT, C8EnoylCoAMAT, C6EnoylCoAMAT, C4EnoylCoAMAT, FADHMAT) / VMAT
- function_4_vmcadC8_1(C10AcylCoAMAT, C10EnoylCoAMAT, C12AcylCoAMAT, C12EnoylCoAMAT, C4AcylCoAMAT, C4EnoylCoAMAT, C6AcylCoAMAT, C6EnoylCoAMAT, C8AcylCoAMAT, C8EnoylCoAMAT, FADHMAT, FADtMAT, Keqmcad, KmmcadC10AcylCoAMAT, KmmcadC10EnoylCoAMAT, KmmcadC12AcylCoAMAT, KmmcadC12EnoylCoAMAT, KmmcadC4AcylCoAMAT, KmmcadC4EnoylCoAMAT, KmmcadC6AcylCoAMAT, KmmcadC6EnoylCoAMAT, KmmcadC8AcylCoAMAT, KmmcadC8EnoylCoAMAT, KmmcadFAD, KmmcadFADH, VMAT, Vmcad, sfmcadC8) = MCAD(sfmcadC8, Vmcad, KmmcadC8AcylCoAMAT, KmmcadC12AcylCoAMAT, KmmcadC10AcylCoAMAT, KmmcadC6AcylCoAMAT, KmmcadC4AcylCoAMAT, KmmcadFAD, KmmcadC8EnoylCoAMAT, KmmcadC12EnoylCoAMAT, KmmcadC10EnoylCoAMAT, KmmcadC6EnoylCoAMAT, KmmcadC4EnoylCoAMAT, KmmcadFADH, Keqmcad, C8AcylCoAMAT, C12AcylCoAMAT, C10AcylCoAMAT, C6AcylCoAMAT, C4AcylCoAMAT, FADtMAT, C8EnoylCoAMAT, C12EnoylCoAMAT, C10EnoylCoAMAT, C6EnoylCoAMAT, C4EnoylCoAMAT, FADHMAT) / VMAT
- function_4_vmcadC6_1(C10AcylCoAMAT, C10EnoylCoAMAT, C12AcylCoAMAT, C12EnoylCoAMAT, C4AcylCoAMAT, C4EnoylCoAMAT, C6AcylCoAMAT, C6EnoylCoAMAT, C8AcylCoAMAT, C8EnoylCoAMAT, FADHMAT, FADtMAT, Keqmcad, KmmcadC10AcylCoAMAT, KmmcadC10EnoylCoAMAT, KmmcadC12AcylCoAMAT, KmmcadC12EnoylCoAMAT, KmmcadC4AcylCoAMAT, KmmcadC4EnoylCoAMAT, KmmcadC6AcylCoAMAT, KmmcadC6EnoylCoAMAT, KmmcadC8AcylCoAMAT, KmmcadC8EnoylCoAMAT, KmmcadFAD, KmmcadFADH, VMAT, Vmcad, sfmcadC6) = MCAD(sfmcadC6, Vmcad, KmmcadC6AcylCoAMAT, KmmcadC12AcylCoAMAT, KmmcadC10AcylCoAMAT, KmmcadC8AcylCoAMAT, KmmcadC4AcylCoAMAT, KmmcadFAD, KmmcadC6EnoylCoAMAT, KmmcadC12EnoylCoAMAT, KmmcadC10EnoylCoAMAT, KmmcadC8EnoylCoAMAT, KmmcadC4EnoylCoAMAT, KmmcadFADH, Keqmcad, C6AcylCoAMAT, C12AcylCoAMAT, C10AcylCoAMAT, C8AcylCoAMAT, C4AcylCoAMAT, FADtMAT, C6EnoylCoAMAT, C12EnoylCoAMAT, C10EnoylCoAMAT, C8EnoylCoAMAT, C4EnoylCoAMAT, FADHMAT) / VMAT
- function_4_vscadC4_1(C4AcylCoAMAT, C4EnoylCoAMAT, C6AcylCoAMAT, C6EnoylCoAMAT, FADHMAT, FADtMAT, Keqscad, KmscadC4AcylCoAMAT, KmscadC4EnoylCoAMAT, KmscadC6AcylCoAMAT, KmscadC6EnoylCoAMAT, KmscadFAD, KmscadFADH, VMAT, Vscad, sfscadC4) = SCAD(sfscadC4, Vscad, KmscadC4AcylCoAMAT, KmscadC6AcylCoAMAT, KmscadFAD, KmscadC4EnoylCoAMAT, KmscadC6EnoylCoAMAT, KmscadFADH, Keqscad, C4AcylCoAMAT, C6AcylCoAMAT, FADtMAT, C4EnoylCoAMAT, C6EnoylCoAMAT, FADHMAT) / VMAT
- function_4_vmckatC6_1(AcetylCoAMAT, C10AcylCoAMAT, C10KetoacylCoAMAT, C12AcylCoAMAT, C12KetoacylCoAMAT, C14AcylCoAMAT, C14KetoacylCoAMAT, C16AcylCoAMAT, C16KetoacylCoAMAT, C4AcetoacylCoAMAT, C4AcylCoAMAT, C6AcylCoAMAT, C6KetoacylCoAMAT, C8AcylCoAMAT, C8KetoacylCoAMAT, CoAMAT, Keqmckat, KmmckatAcetylCoAMAT, KmmckatC10AcylCoAMAT, KmmckatC10KetoacylCoAMAT, KmmckatC12AcylCoAMAT, KmmckatC12KetoacylCoAMAT, KmmckatC14AcylCoAMAT, KmmckatC14KetoacylCoAMAT, KmmckatC16AcylCoAMAT, KmmckatC16KetoacylCoAMAT, KmmckatC4AcetoacylCoAMAT, KmmckatC4AcylCoAMAT, KmmckatC6AcylCoAMAT, KmmckatC6KetoacylCoAMAT, KmmckatC8AcylCoAMAT, KmmckatC8KetoacylCoAMAT, KmmckatCoAMAT, VMAT, Vmckat, sfmckatC6) = MCKATA(sfmckatC6, Vmckat, KmmckatC6KetoacylCoAMAT, KmmckatC16KetoacylCoAMAT, KmmckatC14KetoacylCoAMAT, KmmckatC12KetoacylCoAMAT, KmmckatC10KetoacylCoAMAT, KmmckatC8KetoacylCoAMAT, KmmckatC4AcetoacylCoAMAT, KmmckatCoAMAT, KmmckatC4AcylCoAMAT, KmmckatC16AcylCoAMAT, KmmckatC14AcylCoAMAT, KmmckatC12AcylCoAMAT, KmmckatC10AcylCoAMAT, KmmckatC8AcylCoAMAT, KmmckatC6AcylCoAMAT, KmmckatAcetylCoAMAT, Keqmckat, C6KetoacylCoAMAT, C16KetoacylCoAMAT, C14KetoacylCoAMAT, C12KetoacylCoAMAT, C10KetoacylCoAMAT, C8KetoacylCoAMAT, C4AcetoacylCoAMAT, CoAMAT, C4AcylCoAMAT, C16AcylCoAMAT, C14AcylCoAMAT, C12AcylCoAMAT, C10AcylCoAMAT, C8AcylCoAMAT, C6AcylCoAMAT, AcetylCoAMAT) / VMAT
- function_4_vmckatC4_1(AcetylCoAMAT, C10AcylCoAMAT, C10KetoacylCoAMAT, C12AcylCoAMAT, C12KetoacylCoAMAT, C14AcylCoAMAT, C14KetoacylCoAMAT, C16AcylCoAMAT, C16KetoacylCoAMAT, C4AcetoacylCoAMAT, C4AcylCoAMAT, C6AcylCoAMAT, C6KetoacylCoAMAT, C8AcylCoAMAT, C8KetoacylCoAMAT, CoAMAT, Keqmckat, KmmckatAcetylCoAMAT, KmmckatC10AcylCoAMAT, KmmckatC10KetoacylCoAMAT, KmmckatC12AcylCoAMAT, KmmckatC12KetoacylCoAMAT, KmmckatC14AcylCoAMAT, KmmckatC14KetoacylCoAMAT, KmmckatC16AcylCoAMAT, KmmckatC16KetoacylCoAMAT, KmmckatC4AcetoacylCoAMAT, KmmckatC4AcylCoAMAT, KmmckatC6AcylCoAMAT, KmmckatC6KetoacylCoAMAT, KmmckatC8AcylCoAMAT, KmmckatC8KetoacylCoAMAT, KmmckatCoAMAT, VMAT, Vmckat, sfmckatC4) = MCKATB(sfmckatC4, Vmckat, KmmckatC4AcetoacylCoAMAT, KmmckatC16KetoacylCoAMAT, KmmckatC14KetoacylCoAMAT, KmmckatC12KetoacylCoAMAT, KmmckatC10KetoacylCoAMAT, KmmckatC8KetoacylCoAMAT, KmmckatC6KetoacylCoAMAT, KmmckatCoAMAT, KmmckatC4AcylCoAMAT, KmmckatC16AcylCoAMAT, KmmckatC14AcylCoAMAT, KmmckatC12AcylCoAMAT, KmmckatC10AcylCoAMAT, KmmckatC8AcylCoAMAT, KmmckatC6AcylCoAMAT, KmmckatAcetylCoAMAT, Keqmckat, C4AcetoacylCoAMAT, C16KetoacylCoAMAT, C14KetoacylCoAMAT, C12KetoacylCoAMAT, C10KetoacylCoAMAT, C8KetoacylCoAMAT, C6KetoacylCoAMAT, CoAMAT, C4AcylCoAMAT, C16AcylCoAMAT, C14AcylCoAMAT, C12AcylCoAMAT, C10AcylCoAMAT, C8AcylCoAMAT, C6AcylCoAMAT, AcetylCoAMAT) / VMAT
- function_4_vmtpC16_1(AcetylCoAMAT, C10AcylCoAMAT, C10EnoylCoAMAT, C12AcylCoAMAT, C12EnoylCoAMAT, C14AcylCoAMAT, C14EnoylCoAMAT, C16AcylCoAMAT, C16EnoylCoAMAT, C4AcetoacylCoAMAT, C6AcylCoAMAT, C8AcylCoAMAT, C8EnoylCoAMAT, CoAMAT, Keqmtp, KicrotC4AcetoacylCoA, KmmtpAcetylCoAMAT, KmmtpC10AcylCoAMAT, KmmtpC10EnoylCoAMAT, KmmtpC12AcylCoAMAT, KmmtpC12EnoylCoAMAT, KmmtpC14AcylCoAMAT, KmmtpC14EnoylCoAMAT, KmmtpC16AcylCoAMAT, KmmtpC16EnoylCoAMAT, KmmtpC6AcylCoAMAT, KmmtpC8AcylCoAMAT, KmmtpC8EnoylCoAMAT, KmmtpCoAMAT, KmmtpNADHMAT, KmmtpNADMAT, NADHMAT, NADtMAT, VMAT, Vmtp, sfmtpC16) = MTP(sfmtpC16, Vmtp, KmmtpC16EnoylCoAMAT, KmmtpC14EnoylCoAMAT, KmmtpC12EnoylCoAMAT, KmmtpC10EnoylCoAMAT, KmmtpC8EnoylCoAMAT, KmmtpNADMAT, KmmtpCoAMAT, KmmtpC14AcylCoAMAT, KmmtpC16AcylCoAMAT, KmmtpC12AcylCoAMAT, KmmtpC10AcylCoAMAT, KmmtpC8AcylCoAMAT, KmmtpC6AcylCoAMAT, KmmtpNADHMAT, KmmtpAcetylCoAMAT, KicrotC4AcetoacylCoA, Keqmtp, C16EnoylCoAMAT, C14EnoylCoAMAT, C12EnoylCoAMAT, C10EnoylCoAMAT, C8EnoylCoAMAT, NADtMAT, CoAMAT, C14AcylCoAMAT, C16AcylCoAMAT, C12AcylCoAMAT, C10AcylCoAMAT, C8AcylCoAMAT, C6AcylCoAMAT, NADHMAT, AcetylCoAMAT, C4AcetoacylCoAMAT) / VMAT
- function_4_vmtpC14_1(AcetylCoAMAT, C10AcylCoAMAT, C10EnoylCoAMAT, C12AcylCoAMAT, C12EnoylCoAMAT, C14AcylCoAMAT, C14EnoylCoAMAT, C16AcylCoAMAT, C16EnoylCoAMAT, C4AcetoacylCoAMAT, C6AcylCoAMAT, C8AcylCoAMAT, C8EnoylCoAMAT, CoAMAT, Keqmtp, KicrotC4AcetoacylCoA, KmmtpAcetylCoAMAT, KmmtpC10AcylCoAMAT, KmmtpC10EnoylCoAMAT, KmmtpC12AcylCoAMAT, KmmtpC12EnoylCoAMAT, KmmtpC14AcylCoAMAT, KmmtpC14EnoylCoAMAT, KmmtpC16AcylCoAMAT, KmmtpC16EnoylCoAMAT, KmmtpC6AcylCoAMAT, KmmtpC8AcylCoAMAT, KmmtpC8EnoylCoAMAT, KmmtpCoAMAT, KmmtpNADHMAT, KmmtpNADMAT, NADHMAT, NADtMAT, VMAT, Vmtp, sfmtpC14) = MTP(sfmtpC14, Vmtp, KmmtpC14EnoylCoAMAT, KmmtpC16EnoylCoAMAT, KmmtpC12EnoylCoAMAT, KmmtpC10EnoylCoAMAT, KmmtpC8EnoylCoAMAT, KmmtpNADMAT, KmmtpCoAMAT, KmmtpC12AcylCoAMAT, KmmtpC16AcylCoAMAT, KmmtpC14AcylCoAMAT, KmmtpC10AcylCoAMAT, KmmtpC8AcylCoAMAT, KmmtpC6AcylCoAMAT, KmmtpNADHMAT, KmmtpAcetylCoAMAT, KicrotC4AcetoacylCoA, Keqmtp, C14EnoylCoAMAT, C16EnoylCoAMAT, C12EnoylCoAMAT, C10EnoylCoAMAT, C8EnoylCoAMAT, NADtMAT, CoAMAT, C12AcylCoAMAT, C16AcylCoAMAT, C14AcylCoAMAT, C10AcylCoAMAT, C8AcylCoAMAT, C6AcylCoAMAT, NADHMAT, AcetylCoAMAT, C4AcetoacylCoAMAT) / VMAT
- function_4_vmtpC12_1(AcetylCoAMAT, C10AcylCoAMAT, C10EnoylCoAMAT, C12AcylCoAMAT, C12EnoylCoAMAT, C14AcylCoAMAT, C14EnoylCoAMAT, C16AcylCoAMAT, C16EnoylCoAMAT, C4AcetoacylCoAMAT, C6AcylCoAMAT, C8AcylCoAMAT, C8EnoylCoAMAT, CoAMAT, Keqmtp, KicrotC4AcetoacylCoA, KmmtpAcetylCoAMAT, KmmtpC10AcylCoAMAT, KmmtpC10EnoylCoAMAT, KmmtpC12AcylCoAMAT, KmmtpC12EnoylCoAMAT, KmmtpC14AcylCoAMAT, KmmtpC14EnoylCoAMAT, KmmtpC16AcylCoAMAT, KmmtpC16EnoylCoAMAT, KmmtpC6AcylCoAMAT, KmmtpC8AcylCoAMAT, KmmtpC8EnoylCoAMAT, KmmtpCoAMAT, KmmtpNADHMAT, KmmtpNADMAT, NADHMAT, NADtMAT, VMAT, Vmtp, sfmtpC12) = MTP(sfmtpC12, Vmtp, KmmtpC12EnoylCoAMAT, KmmtpC16EnoylCoAMAT, KmmtpC14EnoylCoAMAT, KmmtpC10EnoylCoAMAT, KmmtpC8EnoylCoAMAT, KmmtpNADMAT, KmmtpCoAMAT, KmmtpC10AcylCoAMAT, KmmtpC16AcylCoAMAT, KmmtpC14AcylCoAMAT, KmmtpC12AcylCoAMAT, KmmtpC8AcylCoAMAT, KmmtpC6AcylCoAMAT, KmmtpNADHMAT, KmmtpAcetylCoAMAT, KicrotC4AcetoacylCoA, Keqmtp, C12EnoylCoAMAT, C16EnoylCoAMAT, C14EnoylCoAMAT, C10EnoylCoAMAT, C8EnoylCoAMAT, NADtMAT, CoAMAT, C10AcylCoAMAT, C16AcylCoAMAT, C14AcylCoAMAT, C12AcylCoAMAT, C8AcylCoAMAT, C6AcylCoAMAT, NADHMAT, AcetylCoAMAT, C4AcetoacylCoAMAT) / VMAT
- function_4_vmtpC10_1(AcetylCoAMAT, C10AcylCoAMAT, C10EnoylCoAMAT, C12AcylCoAMAT, C12EnoylCoAMAT, C14AcylCoAMAT, C14EnoylCoAMAT, C16AcylCoAMAT, C16EnoylCoAMAT, C4AcetoacylCoAMAT, C6AcylCoAMAT, C8AcylCoAMAT, C8EnoylCoAMAT, CoAMAT, Keqmtp, KicrotC4AcetoacylCoA, KmmtpAcetylCoAMAT, KmmtpC10AcylCoAMAT, KmmtpC10EnoylCoAMAT, KmmtpC12AcylCoAMAT, KmmtpC12EnoylCoAMAT, KmmtpC14AcylCoAMAT, KmmtpC14EnoylCoAMAT, KmmtpC16AcylCoAMAT, KmmtpC16EnoylCoAMAT, KmmtpC6AcylCoAMAT, KmmtpC8AcylCoAMAT, KmmtpC8EnoylCoAMAT, KmmtpCoAMAT, KmmtpNADHMAT, KmmtpNADMAT, NADHMAT, NADtMAT, VMAT, Vmtp, sfmtpC10) = MTP(sfmtpC10, Vmtp, KmmtpC10EnoylCoAMAT, KmmtpC16EnoylCoAMAT, KmmtpC14EnoylCoAMAT, KmmtpC12EnoylCoAMAT, KmmtpC8EnoylCoAMAT, KmmtpNADMAT, KmmtpCoAMAT, KmmtpC8AcylCoAMAT, KmmtpC16AcylCoAMAT, KmmtpC14AcylCoAMAT, KmmtpC12AcylCoAMAT, KmmtpC10AcylCoAMAT, KmmtpC6AcylCoAMAT, KmmtpNADHMAT, KmmtpAcetylCoAMAT, KicrotC4AcetoacylCoA, Keqmtp, C10EnoylCoAMAT, C16EnoylCoAMAT, C14EnoylCoAMAT, C12EnoylCoAMAT, C8EnoylCoAMAT, NADtMAT, CoAMAT, C8AcylCoAMAT, C16AcylCoAMAT, C14AcylCoAMAT, C12AcylCoAMAT, C10AcylCoAMAT, C6AcylCoAMAT, NADHMAT, AcetylCoAMAT, C4AcetoacylCoAMAT) / VMAT
- function_4_vmtpC8_1(AcetylCoAMAT, C10AcylCoAMAT, C10EnoylCoAMAT, C12AcylCoAMAT, C12EnoylCoAMAT, C14AcylCoAMAT, C14EnoylCoAMAT, C16AcylCoAMAT, C16EnoylCoAMAT, C4AcetoacylCoAMAT, C6AcylCoAMAT, C8AcylCoAMAT, C8EnoylCoAMAT, CoAMAT, Keqmtp, KicrotC4AcetoacylCoA, KmmtpAcetylCoAMAT, KmmtpC10AcylCoAMAT, KmmtpC10EnoylCoAMAT, KmmtpC12AcylCoAMAT, KmmtpC12EnoylCoAMAT, KmmtpC14AcylCoAMAT, KmmtpC14EnoylCoAMAT, KmmtpC16AcylCoAMAT, KmmtpC16EnoylCoAMAT, KmmtpC6AcylCoAMAT, KmmtpC8AcylCoAMAT, KmmtpC8EnoylCoAMAT, KmmtpCoAMAT, KmmtpNADHMAT, KmmtpNADMAT, NADHMAT, NADtMAT, VMAT, Vmtp, sfmtpC8) = MTP(sfmtpC8, Vmtp, KmmtpC8EnoylCoAMAT, KmmtpC16EnoylCoAMAT, KmmtpC14EnoylCoAMAT, KmmtpC12EnoylCoAMAT, KmmtpC10EnoylCoAMAT, KmmtpNADMAT, KmmtpCoAMAT, KmmtpC6AcylCoAMAT, KmmtpC16AcylCoAMAT, KmmtpC14AcylCoAMAT, KmmtpC12AcylCoAMAT, KmmtpC10AcylCoAMAT, KmmtpC8AcylCoAMAT, KmmtpNADHMAT, KmmtpAcetylCoAMAT, KicrotC4AcetoacylCoA, Keqmtp, C8EnoylCoAMAT, C16EnoylCoAMAT, C14EnoylCoAMAT, C12EnoylCoAMAT, C10EnoylCoAMAT, NADtMAT, CoAMAT, C6AcylCoAMAT, C16AcylCoAMAT, C14AcylCoAMAT, C12AcylCoAMAT, C10AcylCoAMAT, C8AcylCoAMAT, NADHMAT, AcetylCoAMAT, C4AcetoacylCoAMAT) / VMAT
- function_4_vacesink_1(AcetylCoAMAT, K1acesink, Ksacesink, VMAT) = RES(Ksacesink, AcetylCoAMAT, K1acesink) / VMAT
- CRMS(sfc, Vc, sfm, Vm, S1, P0, Kms1, Kmms1, Kmp0, P1, P3, Keqc, Keqm, Kmp1, P2, Kmp2, Kmp3, S2, Kms2, I1, Ki) = sfc * Vc * sfm * Vm * (S1 * P0 / (Kms1 * Kmms1 * Kmp0) - P1 * P3 / (Kms1 * Kmms1 * Kmp0 * Keqc * Keqm)) / (sfc * Vc * (1 + P1 / Kmp1 + P2 / Kmp2) * (1 + P0 / Kmp0 + P3 / Kmp3) / (Kms1 * Keqc) + sfm * Vm * P0 * (1 + S1 / Kms1 + S2 / Kms2 + I1 / Ki) / (Kmms1 * Kmp0))
- CRMS_C6(sfcrotC6, Vcrot, sfmschadC6, Vmschad, C6EnoylCoAMAT, NAD, KmcrotC6EnoylCoAMAT, KmmschadC6HydroxyacylCoAMAT, KmmschadNADMAT, C6KetoacylCoAMAT, NADHMAT, Keqcrot, Keqmschad, KmmschadC6KetoacylCoAMAT, C4AcetoacylCoAMAT, KmmschadC4AcetoacylCoAMAT, KmmschadNADHMAT, C4EnoylCoAMAT, KmcrotC4EnoylCoAMAT, KicrotC4AcetoacylCoA, VMAT) = CRMS(sfcrotC6, Vcrot, sfmschadC6, Vmschad, C6EnoylCoAMAT, NAD, KmcrotC6EnoylCoAMAT, KmmschadC6HydroxyacylCoAMAT, KmmschadNADMAT, C6KetoacylCoAMAT, NADHMAT, Keqcrot, Keqmschad, KmmschadC6KetoacylCoAMAT, C4AcetoacylCoAMAT, KmmschadC4AcetoacylCoAMAT, KmmschadNADHMAT, C4EnoylCoAMAT, KmcrotC4EnoylCoAMAT, C4AcetoacylCoAMAT, KicrotC4AcetoacylCoA) / VMAT
- CRMS_C4(sfcrotC4, Vcrot, sfmschadC4, Vmschad, C4EnoylCoAMAT, NAD, KmcrotC4EnoylCoAMAT, KmmschadC4HydroxyacylCoAMAT, KmmschadNADMAT, C4AcetoacylCoAMAT, NADHMAT, Keqcrot, Keqmschad, KmmschadC4AcetoacylCoAMAT, C6KetoacylCoAMAT, KmmschadC6KetoacylCoAMAT, KmmschadNADHMAT, C6EnoylCoAMAT, KmcrotC6EnoylCoAMAT, KicrotC4AcetoacylCoA, VMAT) = CRMS(sfcrotC4, Vcrot, sfmschadC4, Vmschad, C4EnoylCoAMAT, NAD, KmcrotC4EnoylCoAMAT, KmmschadC4HydroxyacylCoAMAT, KmmschadNADMAT, C4AcetoacylCoAMAT, NADHMAT, Keqcrot, Keqmschad, KmmschadC4AcetoacylCoAMAT, C6KetoacylCoAMAT, KmmschadC6KetoacylCoAMAT, KmmschadNADHMAT, C6EnoylCoAMAT, KmcrotC6EnoylCoAMAT, C4AcetoacylCoAMAT, KicrotC4AcetoacylCoA) / VMAT

Parameters
Vfcact = 0.42; Vrcact = 0.42; KmcactCarMAT = 130; KmcactCarCYT = 130; KicactCarCYT = 200; Keqcact = 1; Vcpt2 = 0.391; Kmcpt2C16AcylCarMAT = 51; Kmcpt2C14AcylCarMAT = 51; Kmcpt2C12AcylCarMAT = 51; Kmcpt2C10AcylCarMAT = 51; Kmcpt2C8AcylCarMAT = 51
Kmcpt2C6AcylCarMAT = 51; Kmcpt2C4AcylCarMAT = 51; Kmcpt2CoAMAT = 30; Kmcpt2C16AcylCoAMAT = 38; Kmcpt2C14AcylCoAMAT = 38; Kmcpt2C12AcylCoAMAT = 38; Kmcpt2C10AcylCoAMAT = 38; Kmcpt2C8AcylCoAMAT = 38; Kmcpt2C6AcylCoAMAT = 1000; Kmcpt2C4AcylCoAMAT = 1e+06; Kmcpt2CarMAT = 350; Keqcpt2 = 2.22
Vvlcad = 0.008; KmvlcadC16AcylCoAMAT = 6.5; KmvlcadC14AcylCoAMAT = 4; KmvlcadC12AcylCoAMAT = 2.7; KmvlcadFAD = 0.12; KmvlcadC16EnoylCoAMAT = 1.08; KmvlcadC14EnoylCoAMAT = 1.08; KmvlcadC12EnoylCoAMAT = 1.08; KmvlcadFADH = 24.2; Keqvlcad = 6; Vlcad = 0.01; KmlcadC16AcylCoAMAT = 2.5
KmlcadC14AcylCoAMAT = 7.4; KmlcadC12AcylCoAMAT = 9; KmlcadC10AcylCoAMAT = 24.3; KmlcadC8AcylCoAMAT = 123; KmlcadFAD = 0.12; KmlcadC16EnoylCoAMAT = 1.08; KmlcadC14EnoylCoAMAT = 1.08; KmlcadC12EnoylCoAMAT = 1.08; KmlcadC10EnoylCoAMAT = 1.08; KmlcadC8EnoylCoAMAT = 1.08; KmlcadFADH = 24.2; Keqlcad = 6
Vmcad = 0.081; KmmcadC12AcylCoAMAT = 5.7; KmmcadC10AcylCoAMAT = 5.4; KmmcadC8AcylCoAMAT = 4; KmmcadC6AcylCoAMAT = 9.4; KmmcadC4AcylCoAMAT = 135; KmmcadFAD = 0.12; KmmcadC12EnoylCoAMAT = 1.08; KmmcadC10EnoylCoAMAT = 1.08; KmmcadC8EnoylCoAMAT = 1.08; KmmcadC6EnoylCoAMAT = 1.08; KmmcadC4EnoylCoAMAT = 1.08
KmmcadFADH = 24.2; Keqmcad = 6; Vscad = 0.081; KmscadC6AcylCoAMAT = 285; KmscadC4AcylCoAMAT = 10.7; KmscadFAD = 0.12; KmscadC6EnoylCoAMAT = 1.08; KmscadC4EnoylCoAMAT = 1.08; KmscadFADH = 24.2; Keqscad = 6; Vcrot = 3.6; KmcrotC16EnoylCoAMAT = 150
KmcrotC14EnoylCoAMAT = 100; KmcrotC12EnoylCoAMAT = 25; KmcrotC10EnoylCoAMAT = 25; KmcrotC8EnoylCoAMAT = 25; KmcrotC6EnoylCoAMAT = 25; KmcrotC4EnoylCoAMAT = 40; KmcrotC16HydroxyacylCoAMAT = 45; KmcrotC14HydroxyacylCoAMAT = 45; KmcrotC12HydroxyacylCoAMAT = 45; KmcrotC10HydroxyacylCoAMAT = 45; KmcrotC8HydroxyacylCoAMAT = 45; KmcrotC6HydroxyacylCoAMAT = 45
KmcrotC4HydroxyacylCoAMAT = 45; KicrotC4AcetoacylCoA = 1.6; Keqcrot = 3.13; Vmschad = 1; KmmschadC16HydroxyacylCoAMAT = 1.5; KmmschadC14HydroxyacylCoAMAT = 1.8; KmmschadC12HydroxyacylCoAMAT = 3.7; KmmschadC10HydroxyacylCoAMAT = 8.8; KmmschadC8HydroxyacylCoAMAT = 16.3; KmmschadC6HydroxyacylCoAMAT = 28.6; KmmschadC4HydroxyacylCoAMAT = 69.9; KmmschadNADMAT = 58.5
KmmschadC16KetoacylCoAMAT = 1.4; KmmschadC14KetoacylCoAMAT = 1.4; KmmschadC12KetoacylCoAMAT = 1.6; KmmschadC10KetoacylCoAMAT = 2.3; KmmschadC8KetoacylCoAMAT = 4.1; KmmschadC6KetoacylCoAMAT = 5.8; KmmschadC4AcetoacylCoAMAT = 16.9; KmmschadNADHMAT = 5.4; Keqmschad = 0.000217; Vmckat = 0.377; KmmckatC16KetoacylCoAMAT = 1.1; KmmckatC14KetoacylCoAMAT = 1.2
KmmckatC12KetoacylCoAMAT = 1.3; KmmckatC10KetoacylCoAMAT = 2.1; KmmckatC8KetoacylCoAMAT = 3.2; KmmckatC6KetoacylCoAMAT = 6.7; KmmckatC4AcetoacylCoAMAT = 12.4; KmmckatCoAMAT = 26.6; KmmckatC14AcylCoAMAT = 13.83; KmmckatC16AcylCoAMAT = 13.83; KmmckatC12AcylCoAMAT = 13.83; KmmckatC10AcylCoAMAT = 13.83; KmmckatC8AcylCoAMAT = 13.83; KmmckatC6AcylCoAMAT = 13.83
KmmckatC4AcylCoAMAT = 13.83; KmmckatAcetylCoAMAT = 30; Keqmckat = 1051; Vmtp = 2.84; KmmtpC16EnoylCoAMAT = 25; KmmtpC14EnoylCoAMAT = 25; KmmtpC12EnoylCoAMAT = 25; KmmtpC10EnoylCoAMAT = 25; KmmtpC8EnoylCoAMAT = 25; KmmtpNADMAT = 60; KmmtpCoAMAT = 30; KmmtpC14AcylCoAMAT = 13.83
KmmtpC16AcylCoAMAT = 13.83; KmmtpC12AcylCoAMAT = 13.83; KmmtpC10AcylCoAMAT = 13.83; KmmtpC8AcylCoAMAT = 13.83; KmmtpC6AcylCoAMAT = 13.83; KmmtpNADHMAT = 50; KmmtpAcetylCoAMAT = 30; Keqmtp = 0.71